docosahexaenoate biosynthesis III (6-desaturase, mammals) (MetaCyc pathway)

14 reactions in ModelSEED biochemistry, ordered through shared intermediates.

1. Acetyl-CoA + (4Z,7Z,10Z,13Z,16Z,19Z)-Docosahexaenoyl-CoA <=> CoA + (6Z,9Z,12Z,15Z,18Z,21Z)-3-Oxotetracosahexa-6,9,12,15,18,21-enoyl-CoA
  R07937, rxn07727; EC 2.3.1.16; dG'0 7.4 +/- 0.4 kcal/mol (eQuilibrator)
2. NAD + (3S,6Z,9Z,12Z,15Z,18Z,21Z)-3-hydroxytetracosa-6,9,12,15,18,21-hexaenoyl-CoA <=> NADH + H+ + (6Z,9Z,12Z,15Z,18Z,21Z)-3-Oxotetracosahexa-6,9,12,15,18,21-enoyl-CoA
  unnamed reaction, rxn41893; dG'0 6.4 +/- 0.3 kcal/mol (eQuilibrator)
3. H+ + Malonyl-CoA + eicosapentaenoyl CoA <=> CoA + CO2 + 3-oxo-docosapentaenoyl-CoA
  RXN-13442.c, rxn28223
4. H+ + NADH-P-OR-NOP + 3-oxo-docosapentaenoyl-CoA <=> NAD-P-OR-NOP + 3-hydroxy-docosapentaenoyl-CoA
  RXN-13443.c, rxn28224; EC 1.1.1.100
5. 3-hydroxy-docosapentaenoyl-CoA <=> H2O + docosapentaenoyl-2-enoyl-CoA
  RXN-13444.c, rxn28227; EC 4.2.1.-; dG'0 0.6 +/- 0.4 kcal/mol (eQuilibrator)
6. Donor-H2 + docosapentaenoyl-2-enoyl-CoA <=> (7Z,10Z,13Z,16Z,19Z)-Docosapentaenoyl-CoA + Acceptor
  unnamed reaction, rxn46338
7. H+ + Malonyl-CoA + (7Z,10Z,13Z,16Z,19Z)-Docosapentaenoyl-CoA <=> CoA + CO2 + (9Z,12Z,15Z,18Z,21Z)-3-oxotetracosa-9,12,15,18,21-pentaenoyl-CoA
  unnamed reaction, rxn46895
8. NADP + (3R)-hydroxy-all-cis-9,12,15,18,21-tetracosapentaenoyl-CoA <=> NADPH + H+ + (9Z,12Z,15Z,18Z,21Z)-3-oxotetracosa-9,12,15,18,21-pentaenoyl-CoA
  unnamed reaction, rxn46523; dG'0 6.3 +/- 0.3 kcal/mol (eQuilibrator)
9. H+ + RH + (4Z,7Z,10Z,13Z,16Z,19Z)-Docosahexaenoyl-CoA <=> CoA + CPD-17355
  unnamed reaction, rxn41987
10. (3S,6Z,9Z,12Z,15Z,18Z,21Z)-3-hydroxytetracosa-6,9,12,15,18,21-hexaenoyl-CoA <=> H2O + (2E,6Z,9Z,12Z,15Z,18Z,21Z)-Tetracosahepta-2,6,9,12,15,18,21-enoyl- CoA
  unnamed reaction, rxn44242; dG'0 0.6 +/- 0.4 kcal/mol (eQuilibrator)
11. (3R)-hydroxy-all-cis-9,12,15,18,21-tetracosapentaenoyl-CoA <=> H2O + (2E,9Z,12Z,15Z,18Z,21Z)-tetracosahexaenoyl-CoA
  unnamed reaction, rxn48270; dG'0 0.6 +/- 0.4 kcal/mol (eQuilibrator)
12. NADPH + H+ + (2E,9Z,12Z,15Z,18Z,21Z)-tetracosahexaenoyl-CoA => NADP + (9Z,12Z,15Z,18Z,21Z)-Tetracosaheptaenoyl-CoA
  unnamed reaction, rxn44969; dG'0 -15.5 +/- 0.4 kcal/mol (eQuilibrator)
13. O2 + 2 H+ + (9Z,12Z,15Z,18Z,21Z)-Tetracosaheptaenoyl-CoA + 2 FERROCYTOCHROME-B5 <=> 2 H2O + (6Z,9Z,12Z,15Z,18Z,21Z)-Tetracosahexaenoyl-CoA + 2 FERRICYTOCHROME-B5
  unnamed reaction, rxn42577
14. O2 + (6Z,9Z,12Z,15Z,18Z,21Z)-Tetracosahexaenoyl-CoA => H2O2 + (2E,6Z,9Z,12Z,15Z,18Z,21Z)-Tetracosahepta-2,6,9,12,15,18,21-enoyl- CoA
  unnamed reaction, rxn47321

Classes: Docosahexaenoate Biosynthesis; Polyunsaturated Fatty Acid Biosynthesis; Unsaturated Fatty Acid Biosynthesis; Fatty Acid Biosynthesis; Fatty Acid and Lipid Biosynthesis